A mathematical model


Rules and equations
- d(v)/dt = (-(i_na + i_ca_l + i_ca_t + i_k_dr + i_m + iir + i_d + ikir)) / cm
- d(a_na)/dt = d * alpha + inhibiteda * k1_ - a_na * (beta + k1)
- d(inhibiteda)/dt = a_na * k1 + inhibitedd * alpha * a - inhibiteda * (k1_ + beta * a)
- d(inhibitedd)/dt = inhibiteda * beta * a + d * k3 - inhibitedd * (alpha * a + k3_)
- d(d)/dt = a_na * beta + inhibitedd * k3_ - d * (alpha + k3)
- d(m1)/dt = (m_inf1 - m1) / tau_m1
- d(m)/dt = (m_inf - m) / tau_m
- d(h)/dt = (h_inf - h) / tau_h
- d(n1)/dt = (n_inf2 - n1) / tau_n1
- d(h1)/dt = (h_inf1 - h1) / tau_h1
- d(n)/dt = (n_inf - n) / tau_n
- d(nir)/dt = (nirinf - nir) / tauirn
- d(rir)/dt = (ririnf - rir) / tauirr
- d(h2)/dt = kio * (1 - h2) - koi * aco * n^4 * h2
- alpha = 10 / (1 + exp(-0.1 * (6 + v)))
- beta = 10 / (1 + exp(0.217391 * (54.4 + v)))
- m_inf = 1 / (1 + exp(-0.1 * (-56.1 + v)))
- m_inf1 = 1 / (1 + exp(-0.0833333 * (v - vh)))
- h_inf = 1 / (1 + exp(0.212766 * (86.4 + v)))
- n_inf = 1 / (1 + exp(-0.25 * (37 + v)))
- n_inf1 = 0.2 + 0.8 / (1 + exp(0.0833333 * (80 + v)))
- n_inf2 = 1 / (1 + exp(-0.0666667 * (25 + v)))
- h_inf1 = 0.3 + 0.7 / (1 + exp(-0.1 * (35 + v)))
- alphairn = 0.09 / (1 + exp(0.11 * (v + 50)))
- betairn = 0.00035 * exp(0.07 * (v + 25))
- nirinf = 1 / (1 + alphairn / betairn)
- tauirn = 1 / (alphairn + betairn)
- alphairr = 30 / (1 + exp(0.04 * (v + 245)))
- betairr = 0.15 / (1 + exp((-0.05) * (v + 120)))
- ririnf = 1 / (1 + betairr / alphairr)
- tauirr = 1 / (alphairr + betairr)
- tau_n = 80 / (exp(0.0666667 * (30 + v)) + exp(-0.0666667 * (30 + v)))
- tau_m = 0.8 + 7 / (exp(0.111111 * (50 + v)) + exp(-0.111111 * (50 + v)))
- tau_n1 = 1 + 15 / (exp(0.0666667 * (30 + v)) + exp(-0.0666667 * (30 + v)))
- tau_m1 = 5 / (exp(0.04 * (15 + v)) + exp(-0.04 * (15 + v)))
- a = (k1 * k3_ / (k1_ * k3))^0.5
- o = a_na^3
- i_na = g_na * o * (v - v_na)
- i_ca_l = g_ca_l * m1^2 * (v - v_ca)
- i_ca_t = g_ca_t * m^2 * h * (v - v_ca)
- i_k_dr = g_k_dr * n1^4 * h1 * h2 * (v - v_k)
- i_m = g_m * n * (v - v_k)
- iir = g_ir * n_inf1 * (v - v_k)
- i_d = g_d * (v - v_ca)
- ikir = girbar * nir * rir * (v - v_k)
- ina = i_na
- ikdr = i_k_dr
- t = time

Functions
- max(x, y) = {x if x > y; otherwise y}
- min(x, y) = {x if x < y; otherwise y}
- heav(x) = {0 if x < 0; 0.5 if x = 0; 1 if x > 0}
- mod(x, y) = {x - y * ceiling(x / y) if x < 0 xor y < 0; otherwise x - y * floor(x / y)}

Parameters
v = -63; a_na = 0.2; inhibiteda = 1; d = 0.1; inhibitedd = 0.2; m1 = 0; m = 0; h = 0; n1 = 0; h1 = 0; n = 0; nir = 0.003
rir = 0.282; h2 = 0.9; g_na = 60; g_ca_l = 1.1; g_ca_t = 0.94; g_k_dr = 20; g_m = 4; g_ir = 1.71; g_d = 0.0277; kio = 0.00132; koi = 0.00111; aco = 0.001
v_k = -75; v_na = 60; v_ca = 100; vh = -40; k1 = 0.3; k1_ = 0.03; k3 = 0.001; k3_ = 0.01; tau_h = 22; tau_h1 = 1000; cm = 14; girbar = 50

This is NG108_Acon.ode (SBML model, repository matthiaskoenig/sbmlutils).



XPP model
This model was converted from XPP ode format to SBML using sbmlutils-0.1.5a6.
# NG108_Acon.ode # # IK(erg) was incorporated into the model. # Ref: Lin et al., Neuropharmacology 2008; #
# Initial values of the variables initial V=-63, A_na=0.2, inhibitedA=1.0, D=0.1, inhibitedD=0.2, m1=0.0, m=0.0, h=0.0, n1=0.0, h1=0.0, n=0.0 init nIR=0.003, rIR=0.282, h2=0.9
# Values of the model parameters: kio=k-1; koi=k+1 shown in the article param g_Na=60.0, g_Ca_L=1.1, g_Ca_T=0.94, g_K_dr=20.0, g_M=4.0, g_ir=1.71, g_d=0.0277 param kio=0.00132, koi=0.00111 param ACO=0.001 param V_K=-75 number V_Na=60.0, V_Ca=100.0, Vh=-40.0 number k1=0.3, k1_=0.03, k3=0.001, k3_=0.01 param tau_h=22.0, tau_h1=1000.0, Cm=14.0 param girbar=50
# Kinetic equations alpha= (10.0 / (1.0 + exp( - (0.1 * (6.0 + V))))) beta= (10.0 / (1.0 + exp((0.2173913043478261 * (54.4 + V))))) m_inf= (1.0 / (1.0 + exp( - (0.1 * (-56.1 + V))))) m_inf1= (1.0 / (1.0 + exp( - (0.08333333333333333 * (V - Vh))))) h_inf= (1.0 / (1.0 + exp((0.2127659574468085 * (86.4 + V))))) n_inf= (1.0 / (1.0 + exp( - (0.25 * (37.0 + V))))) n_inf1= (0.2 + (0.8 / (1.0 + exp((0.08333333333333333 * (80.0 + V)))))) n_inf2= (1.0 / (1.0 + exp( - (0.06666666666666667 * (25.0 + V))))) h_inf1= (0.3 + (0.7 / (1.0 + exp( - (0.1 * (35.0 + V)))))) alphaIRn = 0.09/(1+exp(0.11*(V+50))) betaIRn = 0.00035*exp(0.07*(V+25)) nIRinf = 1/(1+alphaIRn/betaIRn) tauIRn = 1/(alphaIRn + betaIRn) alphaIRr = 30/(1+exp(0.04*(V+245))) betaIRr = 0.15/(1+exp(-0.05*(V+120))) rIRinf = 1/(1+betaIRr/alphaIRr) tauIRr = 1/(alphaIRr + betaIRr) tau_n= (80.0 / (exp((0.06666666666666667 * (30.0 + V))) + exp( - (0.06666666666666667 * (30.0 + V))))) tau_m= (0.8 + (7.0 / (exp((0.1111111111111111 * (50.0 + V))) + exp( - (0.1111111111111111 * (50.0 + V)))))) tau_n1= (1.0 + (15.0 / (exp((0.06666666666666667 * (30.0 + V))) + exp( - (0.06666666666666667 * (30.0 + V)))))) tau_m1= (5.0 / (exp((0.04 * (15.0 + V))) + exp( - (0.04 * (15.0 + V))))) a= (k1 * k3_ / (k1_ * k3))^0.5 O= A_na^3
i_Na= (g_Na * O * (V - V_Na)) i_Ca_L= (g_Ca_L * m1^2 * (V - V_Ca)) i_Ca_T= (g_Ca_T * m^2 * h * (V - V_Ca)) i_K_dr= (g_K_dr * n1^4 * h1 * h2 * (V - V_K)) i_M= (g_M * n * (V - V_K)) iir=(g_ir)*n_inf1*(V-V_K) i_d= (g_d * (V - V_Ca)) iKir=girbar*nIR*rIR*(V - V_K)
# Differential equations V'=(-(i_Na + i_Ca_L + i_Ca_T + i_K_dr + i_M + iir + i_d + iKir) / Cm) A_na'= D*alpha+inhibitedA*k1_-A_na*(beta+k1) inhibitedA'=A_na*k1+inhibitedD*alpha*a-inhibitedA*(k1_+beta*a) inhibitedD'=inhibitedA*beta*a+D*k3-inhibitedD*(alpha*a+k3_) D'=A_na*beta+inhibitedD*k3_-D*(alpha+k3) m1'=((m_inf1 - m1) / tau_m1) m'=((m_inf - m) / tau_m) h'=((h_inf - h) / tau_h) n1'=((n_inf2 - n1) / tau_n1) h1'=((h_inf1 - h1) / tau_h1) n'=((n_inf - n) / tau_n) nIR' = (nIRinf - nIR)/tauIRn rIR' = (rIRinf - rIR)/tauIRr h2'= kio*(1-h2)-koi*ACO*n^4*h2
aux ina=i_Na aux iKdr=i_K_dr
# Numerical and plotting parameters for xpp @ maxstor=800000, total=10000, bound=100000, dt=0.1 @ xlo=0, xhi=10000, ylo=-80, yhi=45 @ method=cvode, atol=0.0001, toler=0.0001
done
This file has been produced by sbmlutils.
Copyright © 2017 Matthias Koenig
Redistribution and use of any part of this model, with or without modification, are permitted provided that the following conditions are met:
Redistributions of this SBML file must retain the above copyright notice, this list of conditions and the following disclaimer.
Redistributions in a different form must reproduce the above copyright notice, this list of conditions and the following disclaimer in the documentation and/or other materials provided with the distribution.